EC 1.14.14.66: marmesin synthase (BRENDA)
MetaCyc pathways: linear furanocoumarin biosynthesis

Hamerski, D.; Matern, U. Elicitor-induced biosynthesis of psoralens in Ammi majus L. suspension cultures. Microsomal conversion of demethylsuberosin into (+)marmesin and psoralen (1988), Eur. J. Biochem., 171, 369-375 .
Organisms: Ammi majus
Substrates and products: demethylsuberosin + [reduced NADPH-hemoprotein reductase] + O2 -> (+)-marmesin + [oxidized NADPH-hemoprotein reductase] + H2O
Cofactors: cytochrome P450; NADPH-hemoprotein reductase does not accept NADH
KM: 0.0103 mM for demethylsuberosin (pH 7.5, 20°C)
Expression: up-regulated (expression is induced in response to treatment with elicitor preparations from either Alternaria carthami Chowdhury or Phytophthora megasperma f.sp. glycinea)
Localisation: microsome
Source tissue: cell suspension culture
pH optimum: 7.5 (broad)
Temperature optimum: 20 °C
Temperature range: 15 °C (80% of maximum activity); 25 °C (95% of maximum activity)
Storage: -70°C, stable for at least 6 months